Relations of Homo sapiens CSNK1D in HumanCyc, through Pathway Commons
Pathway Commons derived these pairs by rule from the database's reactions. Any PMIDs belong to those reactions, and may not test the pair.

CSNK1D catalyses a step that follows the step catalysed by OGA [PMID 11788610].